pseudouridine degradation (MetaCyc pathway; reactions matched in BKMS-react)

1. uracil + D-ribose 5-phosphate = pseudouridine 5'-phosphate + H2O
   enzyme: pseudouridylate synthase (EC 4.2.1.70) [Escherichia coli K-12 psuG; Arabidopsis thaliana PUMY]
   note: natural substrates
   ids: KEGG R01055; MetaCyc RXN0-5398; BRENDA BR447
2. ATP + pseudouridine = ADP + pseudouridine 5'-phosphate
   enzyme: pseudouridine kinase (EC 2.7.1.83) [Escherichia coli K-12 psuK; Arabidopsis thaliana PUKI]
   note: natural substrates
   ids: KEGG R03315; MetaCyc PSEUDOURIDINE-KINASE-RXN; BRENDA BR47387
Gene names in square brackets are Swiss-Prot proteins with that EC number.